Lysine biosyntheis

Organism: Neospora caninum Liverpool
Source: Library of Apicomplexan Metabolic Pathways (LAMP)

Enzymes:
- Aspartate semialdehyde dehydrogenase; EC Number: 1.2.1.11; Gene id: NCLIV_020270
- 4-hydroxy-tetrahydrodipicolinate reductase; EC Number: 1.17.1.8; Gene id: NCLIV_018380
- Aspartate kinase; EC Number: 2.7.2.4; Gene id: NCLIV_045940
- Diaminopimelate decarboxylase; EC Number: 4.1.1.20; Gene id: NCLIV_067260
- 4-hydroxy-tetrahydrodipicolinate synthase; EC Number: 4.3.3.7; Gene id: NCLIV_017480

Lysine biosynthesis is one of the unique metabolic capabilities of cyst forming Coccidia such as Toxoplasma gondii and Neospora caninum. Toxoplasma and Neospora genome analysis shows that they have the unique metabolic capability to synthesise lysine, an essential amino acid in humans. This capability is absent in other Apicomplexa. It has been suggested that Toxoplasma can convert aspartate into lysine via diaminopimelate pathway [1]. This pathway takes place via four different routes in different organisms (KEGG Lysine biosynthesis pathway). Of these, three variants belong to different groups of prokaryotes and the plant variant of the pathway was identified recently in Arabidopsis thaliana [2]. The first four enzymes (aspartate kinase, aspartate semialdehyde dehydrogenase, dihydrodipicolinate synthase and dihydrodipicolinate reductase) and the last enzyme (diaminopimelate decarboxylase) is the same in all variants of the pathway and these five enzymes are present in T. gondii and N. caninum genomes. The homology-based analysis of the Toxoplasma genome has not led to identification of middle enzymes of any routes even with low sequence similarity. These enzymes are not identifiable in N. caninum gene models as well. The reason for this is unknown which could be absence of the functional pathway, poor gene models or the pathway may take place via another route in these cyst forming Coccidians and the enzymes involved may be present as hypothetical proteins in the genomes.

Sources and fates of metabolites:
- substrate L-Aspartate, from Asparagine and aspartate metabolism, Host
- product Lysine, used in Lysine degradation
- substrate Pyruvate, from Glycolysis
